L-lysyl-[protein] + 2-oxoglutarate + O2 = 4-hydroxy-L-lysyl-[protein] + succinate + CO2
Rhea reaction RHEA:57156

Left side:
- L-lysyl-[protein]: GENERIC:9752; reactive part L-lysine residue (CHEBI:29969)
- 2-oxoglutarate [2-oxoglutarate(2−)]: CHEBI:16810; formula C5H4O5, charge -2; SMILES O=C([O-])CCC(=O)C(=O)[O-]
- O2 [dioxygen]: CHEBI:15379; formula O2, charge 0; SMILES O=O
Right side:
- 4-hydroxy-L-lysyl-[protein]: GENERIC:15084; reactive part 4-hydroxy-L-lysine residue (CHEBI:141495)
- succinate [succinate(2−)]: CHEBI:30031; formula C4H4O4, charge -2; SMILES O=C([O-])CCC(=O)[O-]
- CO2 [carbon dioxide]: CHEBI:16526; formula CO2, charge 0; SMILES O=C=O
Reaction SMILES (left to right): *N[C@@H](CCCC[NH3+])C(*)=O.O=C([O-])CCC(=O)C(=O)[O-].O=O>>*N[C@@H](CC(O)CC[NH3+])C(*)=O.O=C([O-])CCC(=O)[O-].O=C=O
Status: approved, chemically balanced.
Gene Ontology function: GO:0106156 peptidyl-lysine 4-dioxygenase activity

Enzymes curated in Swiss-Prot (5 proteins, 5 organisms):
- Homo sapiens (Human): JMJD4, 2-oxoglutarate and iron-dependent oxygenase JMJD4 (Q9H9V9; experimental; PMID:24486019)
- Danio rerio (Zebrafish) (Brachydanio rerio): jmjd4, 2-oxoglutarate and iron-dependent oxygenase JMJD4 (Q08BY5; by similarity)
- Drosophila melanogaster (Fruit fly): JMJD4, 2-oxoglutarate and iron-dependent oxygenase JMJD4 homolog (Q9VJ97; by similarity)
- Gallus gallus (Chicken): JMJD4, 2-oxoglutarate and iron-dependent oxygenase JMJD4 (Q5ZHV5; by similarity)
- Mus musculus (Mouse): Jmjd4, 2-oxoglutarate and iron-dependent oxygenase JMJD4 (Q8BFT6; by similarity)

Literature: PMID:24486019
